Koduru2022 - Lactobacillus casei LC5 (BioModels MODEL2210190003): Cysteine and methionine metabolism
Organism: Lacticaseibacillus casei
20 reactions and 13 genes.

1. formylmethionine deformylase, EC 3.5.1.31
   N-Formyl-L-methionine + H2O -> Formate + L-Methionine  (cytosol)
   Genes: COBRAProtein205

2. methionine adenosyltransferase, EC 2.5.1.6
   ATP + H2O + L-Methionine -> S-Adenosyl-L-methionine + Phosphate + Diphosphate  (cytosol)
   Genes: COBRAProtein358

3. homocysteine S-methyltransferase, EC 2.1.1.10
   S-Adenosyl-L-methionine + L-Homocysteine -> S-Adenosyl-L-homocysteine + H+ + L-Methionine  (cytosol)
   Genes: COBRAProtein308

4. adenosylhomocysteine nucleosidase, EC 3.2.2.9
   S-Adenosyl-L-homocysteine + H2O -> Adenine + S-Ribosyl-L-homocysteine  (cytosol)
   Genes: COBRAProtein78

5. S-(5-deoxy-D-ribos-5-yl)-L-homocysteine homocysteine-lyase [(4S)-4,5-dihydroxypentan-2,3-dione-forming], EC 4.4.1.21
   S-Ribosyl-L-homocysteine -> 4,5-dihydroxy-2,3-pentanedione + L-Homocysteine  (cytosol)
   Genes: COBRAProtein187

6. methionine synthase, EC 2.1.1.13
   5-Methyltetrahydrofolate + L-Homocysteine -> H+ + L-Methionine + 5,6,7,8-Tetrahydrofolate  (cytosol)
   Genes: COBRAProtein359

7. 5 methyltetrahydropteroyltriglutamate homocysteine S methyltransferase, EC 2.1.1.14
   5mthglu3 + L-Homocysteine <-> L-Methionine + thglu3  (cytosol)
   Genes: COBRAProtein372

8. peptide-methionine (S)-S-oxide reductase, EC 1.8.4.11
   L-Methionine Sulfoxide + Reduced thioredoxin <-> H2O + L-Methionine + Oxidized thioredoxin  (cytosol)
   Genes: COBRAProtein578

9. methionine g lyase, EC 4.4.1.11
   H2O + L-Methionine -> 2-Oxobutanoate + Methanethiol + Ammonium  (cytosol)
   Genes: COBRAProtein150

10. cystathionine beta-synthase, EC 4.2.1.22
   L-Homocysteine + L-Serine <-> L-Cystathionine + H2O  (cytosol)
   Genes: COBRAProtein593

11. homoserine O-succinyltransferase, EC 2.3.1.31
   Acetyl-CoA + L-Homoserine <-> O-Acetyl-L-homoserine + CoA  (cytosol)
   Genes: COBRAProtein319

12. O-acetylhomoserine lysase (L-cysteine)
   O-Acetyl-L-homoserine + L-Cysteine -> Acetate + L-Cystathionine + H+  (cytosol)
   Genes: COBRAProtein150

13. cystathionine g-lyase, EC 4.4.1.1
   L-Cystathionine + H2O -> 2-Oxobutanoate + L-Cysteine + Ammonium  (cytosol)
   Genes: COBRAProtein149

14. aspartate transaminase, EC 2.6.1.3
   2-Oxoglutarate + L-Cysteine + H+ <-> L-Glutamate + Mercaptopyruvate  (cytosol)
   Genes: COBRAProtein109

15. L serine hydro lyase adding hydrogen sulfide L cysteine forming
   L-Cysteine + H2O <-> Hydrogen sulfide + L-Serine  (cytosol)
   Genes: COBRAProtein593

16. cysteine synthase, EC 2.5.1.47, 2.5.1.65
   O-Acetyl-L-serine + Hydrogen sulfide -> Acetate + L-Cysteine + H+  (cytosol)
   Genes: COBRAProtein593 or COBRAProtein593

17. Tryptophanase L cysteine, EC 4.4.1.1, 4.4.1.28, 4.4.1.8
   L-Cysteine + H2O -> Hydrogen sulfide + Ammonium + Pyruvate  (cytosol)
   Genes: COBRAProtein150

18. cystathionine b-lyase, EC 4.4.1.8
   L-Cystathionine + H2O -> L-Homocysteine + Ammonium + Pyruvate  (cytosol)
   Genes: COBRAProtein150

19. O-acetyl-L-homoserine acetate-lyase (L-homocysteine forming)
   O-Acetyl-L-homoserine + H+ + Reduced thioredoxin + Thiosulfate -> Acetate + L-Homocysteine + Sulfite + Oxidized thioredoxin  (cytosol)
   Genes: COBRAProtein150

20. homoserine O-succinyltransferase, EC 2.3.1.46
   L-Homoserine + Succinyl-CoA -> CoA + O-Succinyl-L-homoserine  (cytosol)
   Genes: COBRAProtein319

Genes: COBRAProtein78, COBRAProtein109, COBRAProtein149, COBRAProtein150, COBRAProtein187, COBRAProtein205, COBRAProtein308, COBRAProtein319, COBRAProtein358, COBRAProtein359, COBRAProtein372, COBRAProtein578, COBRAProtein593